Organism: Homo sapiens

Regulation collected from pathway and interaction resources:
1. CLK1 (Dual specificity protein kinase CLK1) activates [this gene product] [HPRD, PhosphoPoint, SPIKE, Wang; PMID 11418604, 16189514]
2. TGFBR1 (TGF-beta receptor type-1) acts on [this gene product] [HPRD, PhosphoPoint; PMID 15761153]
3. Binding partners, no direction known: ATP5MF [HPRD, SPIKE; PMID 16169070]; PPIH [HINT, HPRD, IntAct, Lit-BM-17, MPPI, SPIKE; PMID 12875835, 12907720, 16723661, 19615732, 28781166, 29997244, 30315277, 33961781, 38658629, 38778104, 9570313, 22365833, 16189514]; PRPF3 [HINT, Lit-BM-17; PMID 16723661, 19615732, 26496610, 26912367, 28781166, 30315277, 30975767, 33961781, 38658629, 38778104]; PRPF31 [HINT, Lit-BM-17; PMID 16723661, 19615732, 26496610, 33961781, 38778104]; SART3 [HINT, Lit-BM-17; PMID 15452143, 19615732, 26496610, 33961781]; SNU13 [HINT, Lit-BM-17; PMID 16723661, 26496610, 28781166, 30315277, 30975767, 33961781, 38658629, 38778104]; SRSF1 [HINT, HPRD, SPIKE; PMID 11418604, 15452250, 16189514]; WBP4 [DOMINO, HINT, SPIKE; PMID 16055720, 33961781]

Intercellular roles and location: intracellular

Target: PRPF4
Identifier: O43172
Protein name: U4/U6 small nuclear ribonucleoprotein Prp4